SynGO synapse annotation of GLRA1
GO-CAM causal activity model. Organism: Homo sapiens.
Rationale: Expression of Glycine receptor subunits to show functional (ion-channel) properties, here measured by single channel measurements in out-side-out patch configuration. rule: NAS_MFCC-BP rationale: Protein has ligand-gated ion channel receptor activity and is localized in the presynaptic membrane (shown with high-resolution technique). The inference to term ligand-gated ion channel activity involved in regulation of presynaptic membrane potential (GO:0099507) is trivial and non-controversial. Pinf_CC: [P07727] SyNGO ID 1129 (PMID:23175852, EM). Experimental description: For transfection, the human al and cx2 (Grenningloh, 1990a), ratc3 (Kuhse etal.,1990)andratfl(Grenninglohetal.,1990b)subunitcDNAs were insertedintothemammalianexpressionvectorspCIS2(Gormanetal.,1989) orpRC/CMV (Invitrogen),bothofwhichcarryacytomegaloviruspromoter. p.3730: Expression of homoand hetero-oligomeric GlyRsTransfectionofHEK-293cellswitha 1, U2orO3subunitcDNAs resulted in the formation of functional homo-oligomericchannels,whichwere studiedbywhole-cellrecording. -- Highlighted 07 Aug 2017

Annotated activities:
1. ligand-gated monoatomic ion channel activity involved in regulation of presynaptic membrane potential, enabled by GLRA1 [author statement without traceable support, cell-based assay, over expression analysis, patch-clamp recording: PMID 8137830]

Gene products: GLRA1